heme b biosynthesis V (aerobic)

Organisms with evidence: Escherichia coli str. K-12 substr. MG1655, Homo sapiens, Nicotiana tabacum, Mus musculus, Bacillus subtilis subsp. subtilis str. 168, Cereibacter sphaeroides, Glycine max, Arabidopsis thaliana, Synechocystis sp. PCC 6803
Source: MetaCyc

Identifier: HEME-BIOSYNTHESIS-II-1
Pathway class: Heme b Biosynthesis
Linked pathways: protoheme -> protoheme + (2E,6E)-farnesyl diphosphate + H2O => ferroheme o + diphosphate; uroporphyrinogen-III -> tetrapyrrole biosynthesis I (from glutamate)
Expected taxonomic range: Bacteria
Key reactions: protoporphyrinogen oxidase

Reactions in order:
1. uroporphyrinogen-III + 4 H+ => coproporphyrinogen III + 4 CO2 (EC 4.1.1.37; UROGENDECARBOX-RXN)
   enzyme: uroporphyrinogen decarboxylase [Escherichia coli], encoded by hemE (b3997); located in cytosol
   enzyme: uroporphyrinogen decarboxylase [Homo sapiens], encoded by UROD (P06132)
   enzyme: uroporphyrinogen decarboxylase, gene not recorded; inhibited by N-ethylmaleimide, coproporphyrin I, uroporphyrin III, Cu2+, uroporphyrin I, Hg2+, porphobilinogen, phenylglyoxal, coproporphyrin III, iodoacetamide, haematoporphyrin IX
   enzyme: uroporphyrinogen decarboxylase [Nicotiana tabacum], encoded by UROD (Q42967); located in chloroplast stroma
   enzyme: uroporphyrinogen-III decarboxylase [Mus musculus], encoded by Urod (P70697)
   enzyme: uroporphyrinogen III decarboxylase [Bacillus subtilis], encoded by hemE (BSU10120); located in cytosol
   enzyme: uroporphyrinogen decarboxylase [Cereibacter sphaeroides], encoded by hemE
2. coproporphyrinogen III + oxygen + 2 H+ => protoporphyrinogen IX + 2 CO2 + 2 H2O (EC 1.3.3.3; RXN0-1461)
   enzyme: coproporphyrinogen III oxidase [Escherichia coli], encoded by hemF (b2436); cofactors: Mn2+; inhibited by protoporphyrin IX; located in cytosol
   enzyme: coproporphyrinogen III oxidase [Glycine max], encoded by CPO (P35055)
   enzyme: coproporphyrinogen III oxidase, gene not recorded
   enzyme: coproporphyrinogen III oxidase [Arabidopsis thaliana], encoded by HEMF1 (At1g03475); located in plastid
   enzyme: coproporphyrinogen-III oxidase [Homo sapiens], encoded by CPOX (P36551); located in mitochondrion
   enzyme: coproporphyrinogen III oxidase [Cereibacter sphaeroides], encoded by hemF; located in cytosol
3. 3 ubiquinone [out] + protoporphyrinogen IX => 3 ubiquinol [out] + protoporphyrin IX (EC 1.3.5.3; RXN-21483)
   enzyme: protoporphyrinogen oxidase, gene not recorded
4. protoporphyrin IX + Fe2+ <=> protoheme + 2 H+ (EC 4.98.1.1; PROTOHEMEFERROCHELAT-RXN)
   enzyme: deferrochelatase [Escherichia coli], encoded by yfeX (b2431); located in cytosol
   enzyme: ferrochelatase [Escherichia coli], encoded by hemH (b0475); located in cytosol
   enzyme: deferrochelatase [Escherichia coli], encoded by efeB (b1019); located in periplasm (sensu Gram-negative Bacteria), cytosol
   enzyme: ferrochelatase [Homo sapiens], encoded by FECH (P22830); located in mitochondrion
   enzyme: ferrochelatase [Cereibacter sphaeroides], encoded by hemH; located in membrane
   enzyme: ferrochelatase [Synechocystis sp. PCC 6803], encoded by hemH

Genes (11): hemE, UROD, Urod, hemF, CPO, HEMF1, CPOX, yfeX, hemH, efeB, FECH
